1-hexadecanoyl-2-(9Z-octadecenoyl)-sn-glycero-3-phosphate (cpd40189) in ModelSEED biochemistry

formula C37H69O8P, charge -2; SMILES CCCCCCCC/C=C\CCCCCCCC(=O)O[C@H](COC(=O)CCCCCCCCCCCCCCC)COP(=O)([O-])[O-]; InChIKey OPVZUEPSMJNLOM-QEJMHMKOSA-L

Synonyms: (2R)-2-[(9Z)-octadec-9-enoyloxy]-3-(hexadecanoyloxy)propyl phosphate; (2R)-2-[(9Z)-octadec-9-enoyloxy]-3-(palmitoyloxy)propyl phosphate; 1-palmitoyl-2-oleoyl-sn-glycero-3-phosphate; PA(16:0/18:1(9Z)); PA(16:0/18:1)

ChEBI 64839

Formed in:
- Oleoyl-CoA + 1-Palmitoylglycerol 3-phosphate <=> CoA + 1-hexadecanoyl-2-(9Z-octadecenoyl)-sn-glycero-3-phosphate (rxn50150)
- Palmitoyl-CoA + 1-Acyl-sn-glycerol 3-phosphate <=> CoA + 1-hexadecanoyl-2-(9Z-octadecenoyl)-sn-glycero-3-phosphate (rxn51566)
- ATP + 1-Hexadecanoyl-2-(9Z-octadecenoyl)-sn-glycerol <=> ADP + H+ + 1-hexadecanoyl-2-(9Z-octadecenoyl)-sn-glycero-3-phosphate (rxn51727)
Consumed in:
- H2O + 1-hexadecanoyl-2-(9Z-octadecenoyl)-sn-glycero-3-phosphate => H+ + Palmitate + 2-(9Z-octadecenoyl)-sn-glycero-3-phosphate (rxn51284)
- H2O + 1-hexadecanoyl-2-(9Z-octadecenoyl)-sn-glycero-3-phosphate => Phosphate + 1-Hexadecanoyl-2-(9Z-octadecenoyl)-sn-glycerol (rxn51353)
- H2O + 1-hexadecanoyl-2-(9Z-octadecenoyl)-sn-glycero-3-phosphate => H+ + Oleate + 1-Palmitoylglycerol 3-phosphate (rxn55580)